A human signalling or metabolic network element (an asterisk marks a variant)

Definition
EspW -> RAC1

Steps
(1) EspW (espW) activates RAC1.

Perturbants
* K23652 (EspW)  espW; T3SS secreted effector EspW

Genes
* RAC1; Rac family small GTPase 1 (GeneID 5879)

Name of this network: Escherichia EspW to RAC signaling pathway
KEGG network element N01087, Homo sapiens
Type: Pathogen

Network maps
* Pathogenic Escherichia coli (nt06180)

Pathways
* Pathogenic Escherichia coli infection (hsa05130)

Diseases
* Enterohemorrhagic Escherichia coli (EHEC) infection (H00277)
* Enteropathogenic Escherichia coli (EPEC) infection (H00278)

References
* Sandu P et al. The Enterohemorrhagic Escherichia coli Effector EspW Triggers Actin Remodeling in a Rac1-Dependent Manner. Infect Immun 85:e00244-17 (2017) doi:10.1128/IAI.00244-17
